TPD52L3 (tumor protein D52-like 3)
Signalling relations curated in SPIKE. Organism: Homo sapiens.

- Interacts with: NFIC (Y2H) [PMID 16189514, 17145710]; TPD52 (Y2H) [PMID 17145710]; TPD52L2 (Y2H) [PMID 17145710]; TPD52L1 (Y2H) [PMID 17145710]